Organism: Arabidopsis thaliana
Source: PlantGSEA

Genes (25):
AT3G10630, PDS1, SIP2, AT1G78890, TAT7, OSM34, DOX1, LTI78, PR4, AT4G16260, LTP3, NRT1.5, BXL1, RD19, PKT3, CYP91A2, AT1G31130, LSH5, ASP3, AT1G47830, AT1G51670, HCHIB, ML2, AT3G28710, NYC1

Up-differentially expressed at the early wilt stage in Arabidopsis thaliana Col 5 plants infected with Ralstonia solanacearum BCCF401 (Table S1 PubmedID:NA)

Set: NAIDOO_EARLY-WILT_INFECTED-RALSTONIA-SOLANACEARUM-BCCF401_UP
Ralstonia solanacearum, the causal agent of bacterial wilt, has been reported from Eucalyptus plantations in at least three countries in Africa. The lack of genomics resources in Eucalyptus species led us to develop and study a pathosystem between a previously characterized South African isolate and the model plant Arabidopsis thaliana. Ralstonia solanacearum BCCF401 isolated from a Eucalyptus grandis ¡Á Eucalyptus camaldulensis hybrid was shown to cause disease on A. thaliana ecotype Col-5. Arabidopsis genomics tools were exploited to investigate gene expression changes during wilt disease development, and thereby develop hypotheses that can be tested in Eucalyptus once genomics resources are available. Transcriptome analysis using 5000 A. thaliana ESTs was performed and revealed 141 genes that were differentially regulated by R. solanacearum infection (at a significance threshold of p < 0.03; Bonferroni corrected). A software tool ¡®Rank Correlation Comparer¡¯ was developed to compare expression profiles with Arabidopsis Affymetrix NASCArray data. High correlations were observed between the response of Arabidopsis plants to both Eucalyptus (BCCF401) and tomato (GMI1000) isolates of R. solanacearum, as well as to Pseudomonas syringae, Botrytis cinerea and treatment with abscisic acid. Basal defence responses in Col-5 in response to R. solanacearum were investigated by comparing the expression data following R. solanacearum infection to data after treatment with the Pathogen Associated Molecular Patterns (PAMP) flg22 and lipopolysaccharide, and the Type Three Secretion System deficient Pseudomonas syringae pv. tomato hrp? mutant. A subset of the genes which were induced by PAMPs were repressed by R. solanacearum infection, and vice versa, suggesting that these genes may be repressed or induced, respectively, by specific R. solanacearum effectors. We hypothesize that these genes represent targets of R. solanacearum effectors. The pending release of the Eucalyptus genome sequence will enable orthologues to be identified and these hypotheses to be tested in Eucalyptus trees
Authors: Liming Lai and Xijin Ge
Collection: Literature
